# RPS6KA5

Organism: Mus musculus
Source: iPTMnet
Note: the organism is that of the substrates

Substrates (phosphorylation sites) (15):
- Atf1 (activating transcription factor 1): S63 (UniProt); PMID 18690222
- Creb1 (cAMP responsive element binding protein 1): S119 (UniProt); PMID 11970866
- H2ac11 (H2A clustered histone 11): S2 (UniProt); PMID 7217105
- H2ac13 (H2A clustered histone 13): S2 (UniProt); PMID 7217105
- H2ac18 (H2A clustered histone 18): S2 (UniProt); PMID 7217105
- H2ac22 (H2A clustered histone 22): S2 (UniProt); PMID 7217105
- H2ac23 (H2A clustered histone 23): S2 (UniProt); PMID 7217105
- H2ac4 (H2A clustered histone 4): S2 (UniProt); PMID 7217105
- H2ac6 (H2A clustered histone 6): S2 (UniProt); PMID 7217105
- H2ac7 (H2A clustered histone 7): S2 (UniProt); PMID 7217105
- H2ac8 (H2A clustered histone 8): S2 (UniProt); PMID 7217105
- Hist1h2ap: S2 (UniProt); PMID 7217105
- Hmgn1 (high mobility group nucleosomal binding domain 1): S20 (UniProt); S7 (UniProt); PMID 15327773
- Rara (retinoic acid receptor, alpha): S369 (UniProt); PMID 19078967
- Stat3 (signal transducer and activator of transcription 3): S727 (UniProt); PMID 11553624
